Pathway figure: Pathways involved in the pathogenesis of cardiac fibrosis in the senescent heart
Paper: Aging and Cardiac Fibrosis. Anna Biernacka, et al. Aging Dis. 2011 Apr;2(2):158-173. PMC3153299, F2
Candidate Homo sapiens genes, from OCR of the figure and alias matching: ANGPT2, VPS51, AGTR1, ATM, SLC33A1, PGR-AS1, TGFB1, TGFB2, TGFB3, TGFBR1, TGFBR2, TGFBR3, EDN1, CCN2, VCAM1, CCL2

Caption: Pathways involved in the pathogenesis of cardiac fibrosis in the senescent heart. Angiotensin II (ANG II), reactive oxygen species (ROS), transforming growth factor β (TGF-β) and endothelin-1 (ET-1) signaling appear to play an important role in mediating fibrotic remodeling of the aging heart. ANG II exerts its effects directly through the ANG II type 1 receptor (AT1) and indirectly through induction of TGF-β. Smad 2/3 seems to be a common pathway for these two mechanisms. Age-dependent mitochondrial dysfunction is the major source of ROS in the myocardium. ANG II induces NADPH oxidase dependent generation of ROS. ROS activate TGF-β and upregulate its downstream fibrogenic effector connective tissue growth factor (CTGF). ROS, ANG II and ET-1 induce adhesion molecules in the microvascular endothelium and pro-inflammatory mediator expression. Inflammatory cytokines may induce and activate matrix metalloproteinases (MMPs) enhancing matrix degradation. TGF-β/Smad2/3 signaling promotes fibroblast proliferation, phenotypic conversion to myofibroblasts and the production of extracellular matrix components including fibrillar collagen, fibronectin, and proteoglycans. Changes in the extracellular matrix occur in part due to an imbalance of MMPs and their inhibitors (TIMPs). The altered matrix modifies the pro-survival signals that cardiac myocytes receive from their scaffolding environment, leading to cardiomyocyte loss due to apoptosis or necrosis. Symbols: E, endothelial cell; Fi, fibroblast; L, lymphocyte, Ma, macrophage; M, monocyte; N, neutrophil; TGF-βR, TGF-β receptor; VCAM-1, vascular cell adhesion molecule-1; MCP-1, monocyte chemoattractant protein-1
